ylaC regulon
Bacillus subtilis subsp. subtilis str. 168, Abasy Atlas

Regulator gene: BSU14730, RNA polymerase ECF-type sigma factor

Activated targets (4):
- ylaA (BSU14710), hypothetical protein: weak evidence
- ylaB (BSU14720), hypothetical protein: weak evidence
- ylaC (BSU14730), RNA polymerase sigma factor YlaC: weak evidence
- ylaD (BSU14740), anti-sigma-YlaC factor YlaD: weak evidence
